ampelopsin
Rattus norvegicus, Comparative Toxicogenomics Database, MeSH C106407

Interactions in context:
- ampelopsin analog inhibits the reaction [[PDGFB protein binds to PDGFB protein] which results in increased phosphorylation of MAPK1 protein] (PMID 21871475)
- ampelopsin analog inhibits the reaction [[PDGFB protein binds to PDGFB protein] which results in increased phosphorylation of MAPK3 protein] (PMID 21871475)
- ampelopsin analog inhibits the reaction [[PDGFB protein binds to PDGFB protein] which results in increased phosphorylation of PDGFRB protein] (PMID 21871475)
- ampelopsin analog inhibits the reaction [[PDGFB protein binds to PDGFB protein] which results in increased phosphorylation of PLCG1 protein] (PMID 21871475)

Effects on cell and tissue processes:
- ampelopsin affects vasodilation, in Aorta, Thoracic (PMID 22982565)
